Ortholog: NFX1-type zinc finger-containing protein 1
KEGG ortholog K27391
Symbol: ZNFX1

[Pathways]
- RIG-I-like receptor signaling pathway (map04622)

[Diseases]
- Disorders of innate immunity (H02525)

[Genes in model organisms]
- Homo sapiens (human): ZNFX1
- Mus musculus (house mouse): Znfx1
- Drosophila melanogaster (fruit fly): CG6204
- Caenorhabditis elegans (nematode): znfx-1
- Rattus norvegicus (rat): Znfx1
- Danio rerio (zebrafish): znfx1

[References]
- Blasi G et al. A glimpse on metazoan ZNFX1 helicases, ancient players of antiviral innate immunity. Fish Shellfish Immunol 121:456-466 (2022) doi:10.1016/j.fsi.2022.01.019
